Loss of SPDEF and gain of TGFBI activity after androgen deprivation therapy promote EMT and bone metastasis of prostate cancer.
Source: Biofactoid, through Pathway Commons. Organism: Homo sapiens.
Pathway Commons derived these pairs by rule from the database's reactions. Any PMIDs belong to those reactions, and may not test the pair.

Binary relations derived from the pathway's reactions:
- SPDEF controls expression of TGFBI.
- TGFBI controls expression of CDH2, SNAI1, SNAI2, VIM.

Genes (6): CDH2, SNAI1, SNAI2, SPDEF, TGFBI, VIM